MNXR157423: Ferribactin synthase P putida specific

Reaction: Erythro 3 HydroxyL aspartate + N5 hydroxyL ornithine + L-aspartate + glycine + L-serine + L-ornithine + L-2,4-diaminobutanoate = Ferribactin Pputida KT2440 specific + 6 H2O
Not balanced or not checked.

The same reaction in each source database:
- BiGG FBACS (Ferribactin synthase P putida specific): 6 H2O H2O + Ferribactin  Pputida KT2440 specific = L-Aspartate + Glycine + Ornithine + L-Serine + L-2,4-Diaminobutanoate + Erythro 3 HydroxyL aspartate + N5 hydroxyL ornithine
